Proposed the roles of DDX41 in R-loop mediated genome instability and MDS/AML
MDS/AML-associated DDX41 helicase facilitates homologous recombination repair by potentially resolving R-loops. Aanchal Aggarwal, et al. Nucleic Acids Res. 2026 Mar 24;54(5). PMC12980064, F8

Proposed the roles of DDX41 in R-loop mediated genome instability and MDS/AML. (A) Based on the report by the Beli group [72], DDX41 associates with R-loops in promoters of active genes and balances R-loop levels by unwinding RNA:DNA hybrids. Pathogenic DDX41 mutant R525H displays impaired RNA:DNA hybrid unwinding activity, leading to the accumulation of R-loops at promoters, resulting in increased replication stress, DSBs, inflammatory signaling, and MDS/AML. (B) A proposed model of DDX41 resolves R-loops (DNA:RNA hybrids) during HR process at the DSB site. DSBs form by TRC from panel (A) or exogenous sources and R-loops form at DSB sites. DDX41–WT resolves R-loops and facilitates DNA repair; in contrast, DDX41–R525H fails to resolve R-loops and delays DNA repair, such as RPA coating, RAD51 filament formation and Holliday junction dissolution. Therefore, defective HR and additional DNA damage lead to genome instability and ultimately to MDS/AML. For simplicity, only a simplified HR pathway and a subset of relevant proteins are depicted. The later step, either the double-strand break repair (DSBR), synthesis-dependent strand annealing (SDSA), break-induced replication (BIR), or single-strand annealing (SSA) pathway is not shown. Whether DDX41 directly participates in end resection, RAD51 loading or Holliday junction dissolution remains unknown. RNAP, RNA polymerase; MRN, MRE11, RAD50, and NBS1; CtIP, CtBP-interacting protein; EXO1, exonuclease 1

Text mining of the figure suggests these Homo sapiens genes: DDX41, BRCA1, RAD51
